Increase, transcription of the dopamine receptor (drd) gene. leads to Increase, Dopaminergic activity
Key event relationship 3671, AOP-Wiki
Upstream event: Increase, transcription of the dopamine receptor (drd) gene.
Downstream event: Increase, Dopaminergic activity

Part of:
- Behavioral abnormalities due to increased expression of dopamine transporter and receptor-related genes (AOP 611)